RHEA:74707: 5-dehydrofumagillol 5-reductase

Enzyme classification: EC 1.1.1.437, 5-dehydrofumagillol 5-reductase
Equation: fumagillol + NADP(+) = 5-dehydrofumagillol + NADPH + H(+)
Participants:
- fumagillol: CHEBI:324935; formula C16H26O4, charge 0; SMILES CO[C@@H]1[C@H](O)CC[C@]2(CO2)[C@H]1[C@@]1(C)O[C@@H]1CC=C(C)C
- NADP(+) [NADP(3−)]: CHEBI:58349; formula C21H25N7O17P3, charge -3; SMILES NC(=O)c1ccc[n+]([C@@H]2O[C@H](COP(=O)([O-])OP(=O)([O-])OC[C@H]3O[C@@H](n4cnc5c(N)ncnc54)[C@H](OP(=O)([O-])[O-])[C@@H]3O)[C@@H](O)[C@H]2O)c1
- 5-dehydrofumagillol: CHEBI:193165; formula C16H24O4, charge 0; SMILES CO[C@@H]1C(=O)CC[C@]2(CO2)[C@H]1[C@@]1(C)O[C@@H]1CC=C(C)C
- NADPH [NADPH(4−)]: CHEBI:57783; formula C21H26N7O17P3, charge -4; SMILES NC(=O)C1=CN([C@@H]2O[C@H](COP(=O)([O-])OP(=O)([O-])OC[C@H]3O[C@@H](n4cnc5c(N)ncnc54)[C@H](OP(=O)([O-])[O-])[C@@H]3O)[C@@H](O)[C@H]2O)C=CC1
- H(+) [hydron]: CHEBI:15378; formula H, charge 1; SMILES [H+]
Reaction SMILES (left to right): [H][C@]1([C@@]2(C)O[C@]2([H])CC=C(C)C)[C@H](OC)[C@H](O)CC[C@]12CO2.NC(=O)C1=CC=C[N+]([C@@H]2O[C@H](COP(=O)([O-])OP(=O)([O-])OC[C@H]3O[C@@H](N4C=NC5=C4N=CN=C5N)[C@H](OP(=O)([O-])[O-])[C@@H]3O)[C@@H](O)[C@H]2O)=C1>>[H][C@]1([C@@]2(C)O[C@]2([H])CC=C(C)C)[C@H](OC)C(=O)CC[C@]12CO2.NC(=O)C1=CN([C@@H]2O[C@H](COP(=O)([O-])OP(=O)([O-])OC[C@H]3O[C@@H](N4C=NC5=C4N=CN=C5N)[C@H](OP(=O)([O-])[O-])[C@@H]3O)[C@@H](O)[C@H]2O)C=CC1.[H+]
Status: approved, chemically balanced.
Gene Ontology function: GO:0004090 carbonyl reductase (NADPH) activity
Cross-references: MetaCyc RXN-23555; KEGG R13106
Specific form of: a secondary alcohol + NADP(+) = a ketone + NADPH + H(+) (RHEA:19257)

Enzymes curated in Swiss-Prot (1 proteins, 1 organisms):
- Aspergillus fumigatus (strain ATCC MYA-4609 / CBS 101355 / FGSC A1100 / Af293) (Neosartorya fumigata): af490, Stereoselective keto-reductase af490 (Q4WAZ4; physiological direction left-to-right; curator inference; PMID:24568283)

Literature: PMID:24568283
